Fatty acid biosynthesis in an organism that the file does not name
Subsystem of OptFlux repository model iVW583, a genome-scale metabolic model of an organism that the file does not name. It holds 24 reactions and 24 genes.

reaction | equation | compartment | EC | gene rule | PMID
440: [acyl-carrier-protein] S-malonyltransferase | ACP + MALCOA => COA + MALACP | cytoplasm | 2.3.1.39 | Contig698.orf1 | -
448: Fatty acid synthase (lumped reaction) | ACACP + 6 MALACP + 12 NADPH => 6 ACP + C140ACP + 6 CO2 + 12 NADP | cytoplasm | 2.3.1.41, 1.1.1.100, 1.3.1.9 | L_0001 | -
441: [acyl-carrier-protein] S-malonyltransferase | ACP + MALCOA => COA + MALACP | cytoplasm | 2.3.1.39 | Contig868.orf1 | -
449: Fatty acid synthase (lumped reaction) | ACACP + 7 MALACP + 14 NADPH => 7 ACP + C160ACP + 7 CO2 + 14 NADP | cytoplasm | 2.3.1.41, 1.1.1.100, 1.3.1.9 | L_0002 | -
442: [acyl-carrier-protein] S-malonyltransferase | ACP + MALCOA => COA + MALACP | cytoplasm | 2.3.1.39 | Contig919.orf1 | -
450: Fatty acid synthase (lumped reaction) | 6 MALACP + 12 NADPH + PROPIONYLACP => 6 ACP + C150ACP + 6 CO2 + 12 NADP | cytoplasm | 2.3.1.41, 1.1.1.100, 1.3.1.9 | L_0003 | -
443: [acyl-carrier-protein] S-malonyltransferase | ACP + MALCOA => COA + MALACP | cytoplasm | 2.3.1.39 | Contig1347.orf2 | -
451: Fatty acid synthase (lumped reaction) | 7 MALACP + 14 NADPH + PROPIONYLACP => 7 ACP + C170ACP + 7 CO2 + 14 NADP | cytoplasm | 2.3.1.41, 1.1.1.100, 1.3.1.9 | L_0004 | -
444: [acyl-carrier-protein] S-malonyltransferase | ACP + MALCOA => COA + MALACP | cytoplasm | 2.3.1.39 | Contig1544.orf1 | -
452: Fatty acid synthase (lumped reaction) | ACACP + 6 MALACP + 14 NADPH + RMMALONYLACP => 7 ACP + 7 CO2 + MC160ACP + 14 NADP | cytoplasm | 2.3.1.41, 1.1.1.100, 1.3.1.9 | L_0005 | -
445: [acyl-carrier-protein] S-malonyltransferase | ACP + MALCOA => COA + MALACP | cytoplasm | 2.3.1.39 | Contig1848.orf5 | -
453: Fatty acid synthase (lumped reaction) | 6 MALACP + 14 NADPH + PROPIONYLACP + RMMALONYLACP => 7 ACP + 7 CO2 + MC170ACP + 14 NADP | cytoplasm | 2.3.1.41, 1.1.1.100, 1.3.1.9 | L_0006 | -
446: 3-oxoacyl-[acyl-carrier-protein] synthase | ACCOA + ACP => ACACP + COA | cytoplasm | 2.3.1.41 | Contig1833.orf3 | -
454: Fatty acid synthase (lumped reaction) | ACACP + 7 MALACP + 13 NADPH => 7 ACP + C161ACP + 7 CO2 + 13 NADP | cytoplasm | 2.3.1.41, 1.1.1.100, 1.3.1.9 | L_0007 | -
447: 3-oxoacyl-[acyl-carrier-protein] synthase | ACCOA + ACP => ACACP + COA | cytoplasm | 2.3.1.41 | Contig1848.orf6 | -
463 | ACP + RMMALONYLCOA => COA + RMMALONYLACP | cytoplasm | - | G_0002 | -
455: Fatty acid synthase (lumped reaction) | 6 MALACP + 11 NADPH + PROPIONYLACP => 6 ACP + C151ACP + 6 CO2 + 11 NADP | cytoplasm | 2.3.1.41, 1.1.1.100, 1.3.1.9 | L_0008 | -
456: Fatty acid synthase (lumped reaction) | 7 MALACP + 13 NADPH + PROPIONYLACP => 7 ACP + C171ACP + 7 CO2 + 13 NADP | cytoplasm | 2.3.1.41, 1.1.1.100, 1.3.1.9 | L_0009 | -
457: biotin carboxylase | ATP + BIOCCP + CO2 => ADP + CBIOCCP + PI | cytoplasm | 6.3.4.14 | Contig1473.orf3 | -
462: acetyl-CoA carboxylase | ACCOA + ATP + CBIOCCP <=> ADP + BIOCCP + MALCOA + PI | cytoplasm | 6.4.1.2 | Contig1000.orf1 | -
458: biotin carboxylase | ATP + BIOCCP + CO2 => ADP + CBIOCCP + PI | cytoplasm | 6.3.4.14 | Contig1662.orf2 | -
459: biotin carboxylase | ATP + BIOCCP + CO2 => ADP + CBIOCCP + PI | cytoplasm | 6.3.4.14 | Contig1885.orf5 | -
460: biotin carboxylase | ATP + BIOCCP + CO2 => ADP + CBIOCCP + PI | cytoplasm | 6.3.4.14 | Contig1932.orf3 | -
461: biotin carboxylase | ATP + BIOCCP + CO2 => ADP + CBIOCCP + PI | cytoplasm | 6.3.4.14 | Contig1514.orf3 | -

Genes: Contig698.orf1, Contig868.orf1, Contig919.orf1, Contig1347.orf2, Contig1544.orf1, Contig1848.orf5, Contig1833.orf3, Contig1848.orf6, L_0001, L_0002, L_0003, L_0004, L_0005, L_0006, L_0007, L_0008, L_0009, Contig1473.orf3, Contig1662.orf2, Contig1885.orf5, Contig1932.orf3, Contig1514.orf3, Contig1000.orf1, G_0002